PI3K signaling pathway: growth factors such as insulin stimulate tyrosine kinase receptors resulting in their autophosphorylation
Treating cancer with phosphatidylinositol-3-kinase inhibitors: increasing efficacy and overcoming resistance. Marcia N. Paddock, et al. J Lipid Res. 2019 Apr;60(4):747-752. PMC6446698, Fig. 1

PI3K signaling pathway: growth factors such as insulin stimulate tyrosine kinase receptors resulting in their autophosphorylation. In the case of insulin, this recruits IRS-1 that activates PI3K by binding to the SH2 domain of p85. Active PI3K then rapidly converts PI-4,5-P2 to PI-3,4,5-P3, which recruits PDK and AKT via their PH domains leading to AKT kinase activation. AKT phosphorylates many downstream substrates that regulate cell growth, metabolism, and survival.

Candidate Homo sapiens genes, from OCR of the figure and alias matching: INSR, PDK1, PTEN, IRS1, TSC1, RHEB, MDM2, TXNIP, BAD
